# Hoxa9 (homeobox A9)

Organism: Mus musculus
Source: PhosphoSitePlus regulatory sites

Modified sites with a known effect (2):
- S204 phosphorylation: ANWLHARsTRKKRCP | function: molecular association, regulation | process: cell differentiation, altered | other binding: DNA (disrupted) | PMID 15082777
- T205 phosphorylation: NWLHARStRKKRCPY | function: molecular association, regulation | process: cell differentiation, altered | other binding: DNA (disrupted) | PMID 15082777

Protein type: DNA-binding; Oncoprotein
UniProt: P09631
